Caption: Intracellular carbon fluxes of riboflavin production with A. gossypii B2 on rapeseed oil and complex medium, which were determined by four parallel 13C-labeled tracer studies using [13C2] glycine, [13C] formate, [13C5] glutamate, and [U13C] yeast extract. The carbon fluxes were normalized to the specific riboflavin production rate (8.7 ± 2.3 µmol g−1 h−1), which was set to 100%. Riboflavin was obtained at the end of the growth phase of riboflavin producing A. gossypii after 144 h. Data are derived from positional 13C enrichment obtained from 13C NMR measurements (Table ), corrected for natural labeling and dilution effects through unlabeled pre-culture medium. Note that the model is simplified and cannot distinguish between carbon flux through e.g. gluconeogenesis or lower PP pathway as well as pyruvate dehydrogenase. Reaction between OAA/MAL and PEP/PYR pool is a lumped flux. Only reactions necessary for riboflavin biosynthesis were considered and all reactions represent net fluxes. Note that some reactions as shown in Fig. can be expressed as a single reaction, i.e. all decarboxylation reactions and in general all reactions with more than one educt or product can be expressed as a single flux. All fluxes from the medium into the cell are not fluxes based on concentrations, but solely derived from 13C labeling of riboflavin. Note that the conversion of citrate to isocitrate via aconitase most likely does not occur in the peroxisome []. 3PG, 3-phosphoplycerate; AcCoAP/M, peroxisomal/mitochondrial acetyl-CoA; AKG, α-ketoglutarate; ArP, 5-amino-6-ribitylamino-2,4(1H,3H)-pyrimidinedione; DRL, 6,7-dimethyl-8-ribityllumazine; CH2-THF, 5,10-methylenetetrahydrofolate; CHO-THF, 10-formyltetrahydrofolate; FA, fatty acids (here: three C17.3 FA); FOR, formate; GAR, glycineamide ribonucleotide; GLU, glutamate; GLY, glycine; GLYINTR, intracellular glycine pool; GTP, guanosine triphosphate; PRA, 5-phosphoribosylamine; PYR, pyruvate; R5P, ribose 5-phosphate; Ru5P, ribulose 5-phosphate; RFV, riboflavin stored in the vacuole; SER, serine; THF, tetrahydrofolate; YE, yeast extract
Paper: Metabolic flux analysis in Ashbya gossypii using 13C-labeled yeast extract: industrial riboflavin production under complex nutrient conditions. Susanne Katharina Schwechheimer, et al. Microb Cell Fact. 2018;17:162. PMC6190667, F9
Pathway figure: Metabolic flux analysis in Ashbya gossypii using 13C-labeled yeast extract: industrial riboflavin production under complex nutrient conditions
